RHEA:13837: phthalate 4,5-cis-dihydrodiol dehydrogenase

Enzyme classification: EC 1.3.1.64, phthalate 4,5-cis-dihydrodiol dehydrogenase
Equation: cis-4,5-dihydroxycyclohexa-2,6-diene-1,2-dicarboxylate + NAD(+) = 4,5-dihydroxyphthalate + NADH + H(+)
Participants:
- cis-4,5-dihydroxycyclohexa-2,6-diene-1,2-dicarboxylate [cis-4,5-dihydroxycyclohexa-2,6-diene-1,2-dicarboxylate(2−)]: CHEBI:58237; formula C8H6O6, charge -2; SMILES O=C([O-])C1=C[C@@H](O)[C@@H](O)C=C1C(=O)[O-]
- NAD(+) [NAD(1−)]: CHEBI:57540; formula C21H26N7O14P2, charge -1; SMILES NC(=O)c1ccc[n+]([C@@H]2O[C@H](COP(=O)([O-])OP(=O)([O-])OC[C@H]3O[C@@H](n4cnc5c(N)ncnc54)[C@H](O)[C@@H]3O)[C@@H](O)[C@H]2O)c1
- 4,5-dihydroxyphthalate [4,5-dihydroxyphthalate(2−)]: CHEBI:58051; formula C8H4O6, charge -2; SMILES O=C([O-])c1cc(O)c(O)cc1C(=O)[O-]
- NADH [NADH(2−)]: CHEBI:57945; formula C21H27N7O14P2, charge -2; SMILES NC(=O)C1=CN([C@@H]2O[C@H](COP(=O)([O-])OP(=O)([O-])OC[C@H]3O[C@@H](n4cnc5c(N)ncnc54)[C@H](O)[C@@H]3O)[C@@H](O)[C@H]2O)C=CC1
- H(+) [hydron]: CHEBI:15378; formula H, charge 1; SMILES [H+]
Reaction SMILES (left to right): O=C([O-])C1=C[C@@H](O)[C@@H](O)C=C1C(=O)[O-].NC(=O)C1=CC=C[N+]([C@@H]2O[C@H](COP(=O)([O-])OP(=O)([O-])OC[C@H]3O[C@@H](N4C=NC5=C4N=CN=C5N)[C@H](O)[C@@H]3O)[C@@H](O)[C@H]2O)=C1>>O=C([O-])C1=C(C(=O)[O-])C=C(O)C(O)=C1.NC(=O)C1=CN([C@@H]2O[C@H](COP(=O)([O-])OP(=O)([O-])OC[C@H]3O[C@@H](N4C=NC5=C4N=CN=C5N)[C@H](O)[C@@H]3O)[C@@H](O)[C@H]2O)C=CC1.[H+]
Status: approved, chemically balanced.
Gene Ontology function: GO:0018517 phthalate 4,5-cis-dihydrodiol dehydrogenase activity
Cross-references: MetaCyc 1.3.1.64-RXN; KEGG R05275

Literature: PMID:3805038
